Signaling mechanism that regulates the TFEB nuclear translocation and activation involved AKT/PKB
Emerging roles and regulation of MiT/TFE transcriptional factors. Min Yang, et al. Cell Commun Signal. 2018;16:31. PMC6003119, F4

Signaling mechanism that regulates the TFEB nuclear translocation and activation involved AKT/PKB. Under normal conditions, AKT/PKB is activated, leading to phosphorylation, decreased nuclear translocation and TFEB activation. The inhibition of AKT activity with pharmacological inhibitors promotes TFEB nuclear translocation, which enhanced the transcriptional regulation of the autophagy-lysosome pathway and increased cellular clearance [, ]

Possible Homo sapiens genes, matched automatically to the figure's text: TFEB, AKT1, AKT2, MAP6, AKT3, YWHAQ
